Rab17 (MGI:MGI:104640)
Organism: Mus musculus
Type: Gene Ontology causal activity model

Annotated activities:
- Rab17 has protein binding; input Srpx [PMID 19368996]